MNXR174001: 2-oxoglutarate ferredoxin oxidoreductase

Reaction: succinyl-CoA + CO2 + H(+) + 2 Reduced-ferredoxins = 2-oxoglutarate + 2 Oxidized-ferredoxins + CoA
Mass and charge balanced.
Compounds:
- succinyl-CoA (MNXM1104774; chebi:57292), C25H35N7O19P3S, charge -5, SMILES CC(C)(COP(=O)([O-])OP(=O)([O-])OC[C@H]1O[C@@H](N2C=NC3=C2N=CN=C3N)[C@H](O)[C@@H]1OP(=O)([O-])[O-])[C@@H](O)C(=O)NCCC(=O)NCCSC(=O)CCC(=O)[O-]
- CO2 (MNXM13; chebi:16526), CO2, charge 0, SMILES O=C=O
- H(+) (MNXM1; mnx:PROTON), H, charge 1, SMILES [H+]
- Reduced-ferredoxins (MNXM681091; seedM:cpd28082), Fe2S2*8, charge 5, SMILES [*][*][Fe+2]1([*][*])S[Fe+3]([*][*])([*][*])S1
- 2-oxoglutarate (MNXM1368744; chebi:16810), C5H4O5, charge -2, SMILES O=C([O-])CCC(=O)C(=O)[O-]
- Oxidized-ferredoxins (MNXM588581; seedM:cpd27757), Fe2S2*8, charge 6, SMILES [*][*][Fe+3]1([*][*])S[Fe+3]([*][*])([*][*])S1
- CoA (MNXM727276; chebi:57287), C21H32N7O16P3S, charge -4, SMILES CC(C)(COP(=O)([O-])OP(=O)([O-])OC[C@H]1O[C@@H](N2C=NC3=C2N=CN=C3N)[C@H](O)[C@@H]1OP(=O)([O-])[O-])[C@@H](O)C(=O)NCCC(=O)NCCS
EC numbers: 1.2.7.3 (2-oxoglutarate synthase)

The same reaction in each source database:
- ModelSEED rxn17399 (2-oxoglutarate ferredoxin oxidoreductase; 2-OXOGLUTARATE-SYNTHASE-RXN.c; 2-ketoglutarate ferredoxin oxidoreductase; 2-oxoglutarate synthase; 2-oxoglutarate:ferredoxin 2-oxidoreductase (CoA-succinylating); 2-oxoglutarate:ferredoxin oxidoreductase; 2-oxoglutarate:ferredoxin oxidoreductase (decarboxylating); KGOR): CoA + 2-Oxoglutarate + 2 Oxidized-ferredoxins = CO2 + H+ + Succinyl-CoA + 2 Reduced-ferredoxins
